Reaction: ATP + Acetate <-> Diphosphate + 5'-O-[acetoxy(hydroxy)phosphoryl]adenosine (SABIO-RK)